Pathway: capsule polysaccharide biosynthesis
Organism: Streptococcus agalactiae serotype III (strain NEM316)

Class: Capsule biogenesis

Member: Tyrosine-protein phosphatase CpsB, gene cpsB (gbs1247), UniProt Q04661, EC 3.1.3.48
  O-phospho-L-tyrosyl-[protein] + H2O = L-tyrosyl-[protein] + phosphate [RHEA:10684]
  Cofactors: Mn(2+)
  Function: Dephosphorylates CpsD. Involved in the regulation of capsular polysaccharide biosynthesis (By similarity).
Member: Capsular polysaccharide biosynthesis protein CpsC, gene cpsC (gbs1246), UniProt Q04662
  Location: Cell membrane; Multi-pass membrane protein
  Function: Required for CpsD phosphorylation. Involved in the regulation of capsular polysaccharide biosynthesis. May be part of a complex that directs the coordinated polymerization and export to the cell surface of the capsular polysaccharide (By similarity).
Member: Tyrosine-protein kinase CpsD, gene cpsD (gbs1245), UniProt Q04663, EC 2.7.10.2
  L-tyrosyl-[protein] + ATP = O-phospho-L-tyrosyl-[protein] + ADP + H(+) [RHEA:10596]
  Regulation: Dephosphorylated and activated by CpsB.
  Function: Involved in the regulation of capsular polysaccharide biosynthesis. Autophosphorylation of CpsD attenuates its activity and reduces the level of encapsulation. May be part of a complex that directs the coordinated polymerization and export to the cell surface of the capsular polysaccharide (By similarity).
